LPA-induced transition of normal ovarian fibroblasts to cancer associated fibroblasts
Ovarian Cancer Cell-derived Lysophosphatidic Acid Induces Glycolytic Shift and Cancer-associated Fibroblast-Phenotype in Normal and Peritumoral Fibroblasts. Rangasudhagar Radhakrishnan, et al. Cancer Lett. ;442:464-474. PMC7780843, Fig. 8

Ovarian cancer cells (OCCs) synthesize and secrete LPA into the ascites of the peritoneal cavity. LPA in the ascites stimulates LPA-receptors (LPAR) in the resident normal fibroblasts (NF) and induces metabolic reprogramming towards aerobic glycolysis via HIF1α. This early priming event is followed by the completion of NF to cancer associated fibroblast (CAF) conversion involving LPA-mediated induction of other CAF-specific phenotypic changes such as the expression of α-smooth muscle actin (αSMA). OCC-derived LPA is also involved in the maintenance of the reprogrammed aerobic glycolysis in CAFs via HIF1α. Lactate and other oncometabolites generated through this pathway provide metabolic support to OCC, thus contributing to the aggressive growth and progression of ovarian cancer.

Possible Homo sapiens genes, matched automatically to the figure's text: LPA, HIF1A, SLC2A1
